# Olfm2
Organism: Mus musculus
Protein name: Noelin-2

Receptors in cell-cell communication lists:
1. Robo2 (Roundabout homolog 2): listed by Baccin 2020, Cain 2020, LIANA mouse consensus, Skelly 2018; secreted ligand; curators' verdict: not expressed; PMID 16169070